Organism: Desulfovibrio vulgaris Hildenborough
Source: RegPrecise 3
Regulator type: Transcription factor
Size: 11 genes in 2 operons
Method: comparative genomics reconstruction; positions are relative to the first gene's start codon

Regulated operons:
- nrfH-nrfA. Sites: GTCATCTTTTTCTGTC at -322 (score 6); GTCATCTTTTTCTGAC at -302 (score 6.2). Genes: nrfH (DVU0624): Cytochrome c nitrite reductase, small subunit NrfH; nrfA (DVU0625): Cytochrome c nitrite reductase, catalytic subunit NrfA.
- por-lldP-glcD-glcF-pta-ackA-DVU3031-lldG-lldEF. Sites: ATCCGCTTTTTCAGAC at -389 (score 4.4); GTCCACTTTTTCAGAC at -350 (score 4.5). Genes: por (DVU3025): pyruvate-ferredoxin oxidoreductase; lldP (DVU3026): L-lactate permease; glcD (DVU3027): Glycolate dehydrogenase (EC 1.1.99.14), subunit GlcD; glcF (DVU3028): Glycolate oxidase iron-sulfur subunit GlcF; pta (DVU3029): Phosphate acetyltransferase (EC 2.3.1.8); ackA (DVU3030): Acetate kinase (EC 2.7.2.1); DVU3031: BioD-like N-terminal domain of phosphotransacetylase; lldG (DVU3032): Predicted L-lactate dehydrogenase, hypothetical protein subunit YkgG; lldEF (DVU3033): Predicted L-lactate dehydrogenase, Fe-S oxidoreductase subunit YkgE / Predicted L-lactate dehydrogenase, Iron-sulfur cluster-binding subunit YkgF.

Regulon: DVU0621 regulon
Biological process: Nitrate and nitrite respiration
Effector: Nitrite
Regulator family: Fis
Regulator locus tag: DVU0621
Regulog: DVU0621 - Desulfovibrionales
